Relations of Homo sapiens SLC38A1 in Comparative Toxicogenomics Database, through Pathway Commons
This database curates links between chemicals and genes. Its gene-to-gene pairs are inferred by rule, often only because both genes are linked to the same chemical, so the cited papers may not show a direct effect.

SLC38A1 has its expression controlled by INS [PMID 28628672].
SLC38A1 is affected by 1,1,1-Trichloro-2-(o-chlorophenyl)-2-(p-chlorophenyl)ethane [PMID 18204070]; 17beta-hydroxy-5alpha-androstan-3-one [PMID 29581250]; 3-isobutyl-1-methyl-7H-xanthine [PMID 28628672]; Arsenic Trioxide [PMID 30093655]; CGP 52608 [PMID 28238834]; FR900359 [PMID 37730182]; N(alpha)-methyl-L-tryptophan [PMID 31054353]; S-(1,2-dichlorovinyl)-L-cysteine [PMID 35811015]; T-2 toxin [PMID 31863870]; acrylamide [PMID 32763439]; all-trans-retinoic acid [PMID 23724009, 30093655, 33167477]; aristolochic acid A [PMID 33212167]; atrazine [PMID 22378314]; benzo[a]pyrene [PMID 20064835, 26238291, 27901495]; benzo[a]pyrene diol epoxide I [PMID 19150397, 20382639, 26238291]; bisphenol A [PMID 28628672, 29097150, 29275510, 30903817, 37567409]; cadmium sulfate [PMID 12064557, 14676411]; chloropicrin [PMID 26352163]; cisplatin [PMID 27594783]; cobalt dichloride [PMID 19320972]; copper(II) sulfate [PMID 19549813]; cosmetic [PMID 33325755]; crocidolite asbestos [PMID 25757056]; cyclosporin A [PMID 20106945, 21632981, 25562108]; deguelin [PMID 33512557].
SLC38A1 is affected by dexamethasone [PMID 28628672]; diazinon [PMID 22964155]; fenpyroximate [PMID 33512557]; flame retardant [PMID 33325755]; fulvestrant [PMID 31601247]; geldanamycin [PMID 26705709]; indometacin [PMID 28628672]; ivermectin [PMID 32959892]; lipopolysaccharide [PMID 35811015]; methyl methanesulfonate [PMID 23649840]; methylarsonous acid [PMID 24625837]; methylmercury chloride [PMID 26272509]; nickel dichloride [PMID 17312168]; oxaliplatin [PMID 16510598]; paracetamol [PMID 21420995, 29067470, 33387578]; perfluorononanoic acid [PMID 32588087]; perfluorooctane-1-sulfonic acid [PMID 32790152, 36864359]; perfluorooctanoic acid [PMID 32790152, 33325755]; phytoestrogen [PMID 33325755]; plasticiser [PMID 33325755]; quercetin [PMID 21632981]; silicon dioxide [PMID 25895662]; sunitinib [PMID 31533062]; temozolomide [PMID 31758290]; thapsigargin [PMID 22378314].
SLC38A1 is affected by thifluzamide [PMID 33512557]; thimerosal [PMID 27188386]; trichostatin A [PMID 28542535]; tunicamycin [PMID 29453283]; valproic acid [PMID 21427059, 25979313, 28001369]; vorinostat [PMID 27188386].
SLC38A1 is in a complex with RORA.